16-hydroxyestrone
Rattus norvegicus, Comparative Toxicogenomics Database, MeSH C026702

16-hydroxyestrone results in increased expression of:
- Ckb (PMID 10030690)

Interactions in context:
- UGT2B15 protein results in increased metabolism of 16-hydroxyestrone (PMID 7574722)
